nonylphenol
Gallus gallus, Comparative Toxicogenomics Database, MeSH C025256

Interactions in context:
- nonylphenol inhibits the reaction [[6-fluorotestosterone co-treated with Norgestrel] binds to and results in increased activity of AR protein] (PMID 33049310)
- nonylphenol binds to and results in increased activity of ESR1 protein (PMID 33049310)
